Automatic matches of the figure's words to Homo sapiens gene names (unchecked): COX6B1, COX7A2, COX6A1, LTA, COX6A2, COX5B, COX5A, COX7A1, LTB, COX4I1, COX7B, COX17, COX7B2, ALOX5, COX4I2, COX11, COX6B2, COX15, ALOX5AP, COX8A, COX8C, COX10

Caption: 5-Lipoxygenase (5-LOX) pathway in mammalian cells. Methyl jasmonate (MJ) can inhibit this pathway at the 5-LOX level in cancer cells []. The multiple consequences of this effect are (1) blocking 5-lipoxygenase-mediated ROS production (lipid hydroperoxides—LOOH); (2) antiproliferative effect linked to inhibition of 5-HETE production; (3) inhibition of leukotrienes production.
Paper: Methyl Jasmonate: Putative Mechanisms of Action on Cancer Cells Cycle, Metabolism, and Apoptosis. Italo Mario Cesari, et al. Int J Cell Biol. 2014;2014:572097. PMC3933403, Figure 3
Pathway figure: 5-Lipoxygenase (5-LOX) pathway in mammalian cells
